PaaR regulon
Methylibium petroleiphilum PM1, RegPrecise 3

Biological process: Phenylacetic acid degradation
Effector: Phenylacetyl-CoA
Regulator family: TetR
Regulator locus tag: Mpe_A0992
Regulog: PaaR - Comamonadaceae
Regulator type: Transcription factor
Regulation mode: repressor
Size: 10 genes in 2 operons
Method: comparative genomics reconstruction; positions are relative to the first gene's start codon

Regulated operons:
Operon paaF-paaY-paaK-paaA-paaB-paaC-paaD-paaE-paaR
  Site: GTCTACCGACTGGTCGGTCAAT at -85 (score 5.7)
  paaF (Mpe_A0984): Enoyl-CoA hydratase (EC 4.2.1.17)
  paaY (Mpe_A0985): thioesterase superfamily protein
  paaK (Mpe_A0986): Phenylacetate-coenzyme A ligase (EC 6.2.1.30)
  paaA (Mpe_A0987): Phenylacetate-CoA oxygenase, PaaA subunit
  paaB (Mpe_A0988): Phenylacetate-CoA oxygenase, PaaB subunit
  paaC (Mpe_A0989): Phenylacetate-CoA oxygenase, PaaC subunit
  paaD (Mpe_A0990): Phenylacetate-CoA oxygenase, PaaD subunit
  paaE (Mpe_A0991): Probable phenylacetic acid degradation NADH oxidoreductase paaE (EC 1.-.-.-)
  paaR (Mpe_A0992): Transcriptional regulator of phenylacetic acid degradation, TetR family
Operon paaY2
  Site: ATTGACCGACCAGTCGGTAGAC at -78 (score 5.6)
  paaY2 (Mpe_A0983): phenylacetic acid degradation protein PaaY
